RXR (retinoid X receptors)
Signalling relations curated in SPIKE. Organism: Homo sapiens.

Family with members: RXRA, RXRB, RXRG